Rpl6: innate immunity interactions
Curated in InnateDB. Organism: Mus musculus.

Eed interacts with Rpl6 (physical association). coimmunoprecipitation, stem cell, embryo, PMID 24457600; affinity chromatography technology, PMID 24457600
Tal1 interacts with Rpl6 (physical association; Rpl6 dna). chromatin immunoprecipitation assay, hematopoietic progenitor cell, hematopoietic cell line, PMID 19346495